Left side:
- (1R,4R,5S)-acoradiene: CHEBI:194028; formula C15H24, charge 0; SMILES C=C(C)[C@H]1CC[C@@H](C)[C@]12CC=C(C)CC2
- 2 x reduced [NADPH--hemoprotein reductase]: GENERIC:11964; reactive part FMNH2 (CHEBI:57618)
- 2 x O2 [dioxygen]: CHEBI:15379; formula O2, charge 0; SMILES O=O
Right side:
- 2,6,9-trimethyl-13-oxatetracyclo[6.3.1.1(6,9).0(1,5)]tridecane carbocation [2,6,9-trimethyl-13-oxatetracyclo[6.3.1.16,9.01,5]tridecane carbocation]: CHEBI:195527; formula C15H23O, charge 1; SMILES CC1CCC2C3(C)[CH+]C4CC12CCC4(C)O3
- H(+) [hydron]: CHEBI:15378; formula H, charge 1; SMILES [H+]
- 2 x oxidized [NADPH--hemoprotein reductase]: GENERIC:11965; reactive part FMN (CHEBI:58210)
- 3 x H2O [water]: CHEBI:15377; formula H2O, charge 0; SMILES O
Reaction SMILES (left to right): C=C(C)[C@H]1CC[C@@H](C)[C@]12CC=C(C)CC2.CC1=C(C)C=C2C(=C1)NC1=C(NC(=O)NC1=O)N2C[C@H](O)[C@H](O)[C@H](O)COP(=O)([O-])[O-].CC1=C(C)C=C2C(=C1)NC1=C(NC(=O)NC1=O)N2C[C@H](O)[C@H](O)[C@H](O)COP(=O)([O-])[O-].O=O.O=O>>CC1CCC2C3(C)[CH+]C4CC12CCC4(C)O3.CC1=C(C)C=C2C(=C1)/N=C1/C(=O)[N-]C(=O)N=C1N2C[C@H](O)[C@H](O)[C@H](O)COP(=O)([O-])[O-].CC1=C(C)C=C2C(=C1)/N=C1/C(=O)[N-]C(=O)N=C1N2C[C@H](O)[C@H](O)[C@H](O)COP(=O)([O-])[O-].[H]O[H].[H]O[H].[H]O[H].[H+]
Status: approved, chemically balanced.

Enzymes curated in Swiss-Prot (1 proteins, 1 organisms):
- Aspergillus flavus (strain ATCC 200026 / FGSC A1120 / IAM 13836 / NRRL 3357 / JCM 12722 / SRRC 167): flvD, Cytochrome P450 monooxygenase flvD (B8NHD9; physiological direction left-to-right; experimental; PMID:31885262)

Literature: PMID:31885262

These participants make up RHEA:77075: (1R,4R,5S)-acoradiene + 2 reduced [NADPH--hemoprotein reductase] + 2 O2 = 2,6,9-trimethyl-13-oxatetracyclo[6.3.1.1(6,9).0(1,5)]tridecane carbocation + 2 oxidized [NADPH--hemoprotein reductase] + 3 H2O + H(+)
